PLC beta signaling ( GPCR signaling (G alpha q) )
Source: INOH, through Pathway Commons. Organism: Homo sapiens.
Pathway Commons derived these pairs by rule from the database's reactions. Any PMIDs belong to those reactions, and may not test the pair. Where INOH names a whole class, such as kinases, every member is listed, tested or not.

Relations between its molecules:
1-phosphatidyl-1D-myo-inositol 4,5-bisphosphate is consumed under control of PLCB1 [PMID 11672421, 11752597, 15219998, 15343367, 17376402]; PLCB2 [PMID 1644792, 11672421, 11752597, 15219998, 15343367, 17376402]; PLCB3, PLCB4 [PMID 1644792, 2167438, 7607669, 7612006, 7633416, 7789993 and 21 more]; PLCG1 [PMID 1644792, 2167438, 7486687, 7607669, 7612006, 7633416 and 27 more]; PLCG2 [PMID 1644792, 2167438, 7607669, 7612006, 7633416, 7789993 and 26 more].
1-phosphatidyl-1D-myo-inositol 4,5-bisphosphate is used to produce 1D-myo-inositol 1,4,5-trisphosphate [PMID 7486687, 10579907, 11399424, 11672421, 11752597, 13678960 and 5 more]; diglyceride [PMID 1644792, 2167438, 7486687, 7607669, 7612006, 7633416 and 28 more].
Each of PLCB1, PLCB2 controls production of 1D-myo-inositol 1,4,5-trisphosphate [PMID 1319997, 1328213, 1708307, 2558572, 3144974, 7683662 and 35 more]; diglyceride [PMID 7612269, 8034732, 11048639, 11118617, 11395409, 11672421 and 4 more].
PLCB3 controls production of 1D-myo-inositol 1,4,5-trisphosphate [PMID 1319997, 1328213, 1708307, 2558572, 3144974, 7683662 and 35 more]; diglyceride [PMID 1644792, 2167438, 7607669, 7612006, 7612269, 7633416 and 25 more].
PLCB4 controls production of 1D-myo-inositol 1,4,5-trisphosphate [PMID 11672421, 11752597, 15219998, 15343367, 17376402]; diglyceride [PMID 1644792, 2167438, 7607669, 7612006, 7612269, 7633416 and 25 more].
PLCG1 controls production of 1D-myo-inositol 1,4,5-trisphosphate [PMID 1319997, 1708307, 2558572, 3144974, 7486687, 8050374 and 34 more]; diglyceride [PMID 1644792, 2167438, 7486687, 7607669, 7612006, 7612269 and 31 more].
PLCG2 controls production of 1D-myo-inositol 1,4,5-trisphosphate [PMID 1319997, 1708307, 2558572, 3144974, 8125934, 8316840 and 28 more]; diglyceride [PMID 1334462, 1644792, 2167438, 2196173, 7607669, 7612006 and 31 more].
Found in complexes with one another: GNAQ, PLCB1.
Found in complexes with one another: GNAQ, PLCB2.
Found in complexes with one another: GNAQ, PLCB3.
Found in complexes with one another: GNAQ, PLCB4.

Genes (7): GNAQ, PLCB1, PLCB2, PLCB3, PLCB4, PLCG1, PLCG2
Small molecules (3): 1-phosphatidyl-1D-myo-inositol 4,5-bisphosphate; 1D-myo-inositol 1,4,5-trisphosphate; diglyceride